Felbamate Predicted Metabolism Pathway (SMP0174580)

Organism: Homo sapiens
Category: Metabolite Pathway / Metabolic

Summary:
Metabolites of Felbamate are predicted with biotransformer.

Proteins:
Cytochrome P450 3A4 (CYP3A4, P08684)

Compounds and other labels in the diagram:
Felbamate; Liver

References:
PMID 35536252, PMID 11181494, PMID 3460094, PMID 3267210